zgc:92749, zgc:92749 (Danio rerio)

Lipid-related gene in the LIPID MAPS Proteome Database (LMP011821). Gene ID 436843. UniProt Q6DGW0.

Synonyms: zgc:110070
Catalytic Activity: A very-long-chain acyl-CoA + malonyl-CoA = CoA + a very-long-chain 3-oxoacyl-CoA + CO(2).
Similarity: Belongs to the ELO family.
GO function: transferase activity (IEA)
GO process: fatty acid biosynthetic process (IEA)
GO component: integral component of membrane (IEA)
Domains: ELO family